MNXR178559: RXN3O-154.c

Reaction: 4alpha-methylzymosterol (MNXM1104216) = 4,4-dimethyl-5alpha-cholesta-8,24-dien-3beta-ol (MNXM37116)
Not balanced or not checked.

The same reaction in each source database:
- ModelSEED rxn28839 (RXN3O-154.c): 14-Demethyllanosterol = 4-methylzymosterol
